Compound: Trp-P-1
KEGG compound C19306
Also called: 3-Amino-1,4-dimethyl-5H-pyrido[4,3-b]indole

[Properties]
  Formula: C13H13N3
  Exact mass: 211.1109
  Mol weight: 211.2624

[Cross-references]
  CAS: 62450-06-0
  PubChem: 124489978
  ChEBI: 82376
